carotenoid biosynthesis (BRENDA pathway; reactions matched in BKMS-react)

1. prephytoene diphosphate = 15-cis-phytoene + diphosphate
   enzyme: 15-cis-phytoene synthase (EC 2.5.1.32) [Arabidopsis thaliana PSY1]; no enzyme assigned
   note: a part of multi-step reaction (see R10177, R02065+R04218); see R07916; natural substrates
   ids: KEGG R04218,R07270; MetaCyc RXNARA-8002; SABIO-RK 8599; BRENDA BR48482,BS354739
2. violaxanthin + L-ascorbate = antheraxanthin + L-dehydroascorbate + H2O
   enzyme: no enzyme assigned; violaxanthin de-epoxidase (EC 1.23.5.1) [Arabidopsis thaliana VDE1]
   note: first step of two-step reaction (see R10055, R07178+R07179); Along with |FRAME: RXN-13193 "EC 1.14.13.90, zeaxanthin epoxidase"|, this enzyme forms part of the xanthophyll (or violaxanthin) cycle for controlling the concentration of |FRAME: CPD1F-130| in chloroplasts. It is activated by a low pH of the thylakoid lumen (produced by high light intensity). Zeaxanthin induces the dissipation of excitation energy in the chlorophyll of the light-harvesting protein complex of photosystem II. In higher plants the enzyme reacts with all-trans-diepoxides, such as |FRAME: CPD1F-133|, and all-trans-monoepoxides, but in the alga |FRAME: TAX-13608| only the diepoxides are good substrates.; natural substrates
   ids: KEGG R07178; MetaCyc RXN-7984; BRENDA BR48596
3. antheraxanthin + L-ascorbate = zeaxanthin + L-dehydroascorbate + H2O
   enzyme: violaxanthin de-epoxidase (EC 1.23.5.1) [Arabidopsis thaliana VDE1]; no enzyme assigned
   note: second step of two-step reaction (see R10055, R07178+R07179); Along with |FRAME: RXN-13193 "EC 1.14.13.90, zeaxanthin epoxidase"|, this enzyme forms part of the xanthophyll (or violaxanthin) cycle for controlling the concentration of |FRAME: CPD1F-130| in chloroplasts. It is activated by a low pH of the thylakoid lumen (produced by high light intensity). Zeaxanthin induces the dissipation of excitation energy in the chlorophyll of the light-harvesting protein complex of photosystem II. In higher plants the enzyme reacts with all-trans-diepoxides, such as |FRAME: CPD1F-133|, and all-trans-monoepoxides, but in the alga |FRAME: TAX-13608| only the diepoxides are good substrates.; natural substrates
   ids: KEGG R07179; MetaCyc RXN-7985; BRENDA BR48597
4. zeaxanthin + 2 reduced ferredoxin [iron-sulfur] cluster + 2 H+ + O2 = antheraxanthin + 2 oxidized ferredoxin [iron-sulfur] cluster + H2O
   enzyme: zeaxanthin epoxidase (EC 1.14.15.21) [Arabidopsis thaliana ZEP]; no enzyme assigned
   note: zeaxanthin epoxidase   first step of two-step reaction (see R10070, R06946+R06947); A flavoprotein (FAD) that is active under conditions of low light. Along with |FRAME: RXN-13185 "EC 1.10.99.3, violaxanthin de-epoxidase"|, this enzyme forms part of the |FRAME: PWY-5945 "xanthophyll (or violaxanthin) cycle"|, which is involved in protecting the plant against damage by excess light. It will also epoxidize lutein in some higher-plant species.; natural substrates, generic, protein
   ids: KEGG R06946; MetaCyc RXN-7978; BRENDA BR48604
5. antheraxanthin + 2 reduced ferredoxin [iron-sulfur] cluster + 2 H+ + O2 = violaxanthin + 2 oxidized ferredoxin [iron-sulfur] cluster + H2O
   enzyme: no enzyme assigned; zeaxanthin epoxidase (EC 1.14.15.21) [Arabidopsis thaliana ZEP]
   note: zeaxanthin epoxidase   second step of two-step reaction (see R10070, R06946+R06947); A flavoprotein (FAD) that is active under conditions of low light. Along with |FRAME: RXN-13185 "EC 1.10.99.3, violaxanthin de-epoxidase"|, this enzyme forms part of the |FRAME: PWY-5945 "xanthophyll (or violaxanthin) cycle"|, which is involved in protecting the plant against damage by excess light. It will also epoxidize lutein in some higher-plant species.; natural substrates, generic, protein
   ids: KEGG R06947; MetaCyc RXN-7979; BRENDA BR48605
6. beta-carotene + 2 reduced ferredoxin [iron-sulfur] cluster + H+ + O2 = beta-cryptoxanthin + 2 oxidized ferredoxin [iron-sulfur] cluster + H2O
   enzyme:  (EC 1.14.13); beta-carotene 3-hydroxylase (EC 1.14.15.24) [Arabidopsis thaliana BETA-OHASE 1, BETA-OHASE 2]; no enzyme assigned;  (EC 1.14)
   note: the first step of two-step reaction (see R09747, R07558+R07559); Requires ferredoxin and Fe(II). Also acts on other carotenoids with a β-end group. In some species canthaxanthin is the preferred substrate.  The enzyme catalyzes two successive reactions. The overall reaction is  |FRAME: RXN1F-152|; natural substrates, generic, protein
   ids: KEGG R07558; MetaCyc RXN-8025; BRENDA BR49602
7. beta-cryptoxanthin + 2 reduced ferredoxin [iron-sulfur] cluster + H+ + O2 = zeaxanthin + 2 oxidized ferredoxin [iron-sulfur] cluster + H2O
   enzyme: no enzyme assigned;  (EC 1.14);  (EC 1.14.13); beta-carotene 3-hydroxylase (EC 1.14.15.24) [Arabidopsis thaliana BETA-OHASE 1, BETA-OHASE 2]
   note: the second step of two-step reaction (see R09747, R07558+R07559); Requires ferredoxin and Fe(II). Also acts on other carotenoids with a β-end group. In some species canthaxanthin is the preferred substrate.  The enzyme catalyzes two successive reactions. The overall reaction is  |FRAME: RXN1F-152|; natural substrates, generic, protein
   ids: KEGG R07559; MetaCyc RXN-8026; BRENDA BR49603
8. 15-cis-phytoene + plastoquinone = 15,9'-dicis-phytofluene + plastoquinol
   enzyme: 15-cis-phytoene desaturase (EC 1.3.5.5) [Arabidopsis thaliana PDS]; no enzyme assigned
   note: This enzyme is involved in carotenoid biosynthesis in plants and cyanobacteria. The enzyme from Synechococcus can also use NAD+ and NADP+ as electron acceptor under anaerobic conditions. The enzyme from Gentiana lutea shows no activity with NAD+ or NADP+ |CITS: [11714315]|.  This is one of two reactions catalyzed successively by the enzyme. The overall reaction is  |FRAME: RXN-11355|; natural substrates
   ids: MetaCyc RXN-12243; BRENDA BR49667
9. 15,9'-dicis-phytofluene + plastoquinone = 9,15,9'-tricis-zeta-carotene + plastoquinol
   enzyme: no enzyme assigned; 15-cis-phytoene desaturase (EC 1.3.5.5) [Arabidopsis thaliana PDS]
   note: This enzyme is involved in carotenoid biosynthesis in plants and cyanobacteria. The enzyme from Synechococcus can also use NAD+ and NADP+ as electron acceptor under anaerobic conditions. The enzyme from Gentiana lutea shows no activity with NAD+ or NADP+ |CITS: [11714315]|.  This is one of two reactions catalyzed successively by the enzyme. The overall reaction is  |FRAME: RXN-11355|; natural substrates
   ids: MetaCyc RXN-12244; BRENDA BR49668
10. bacterioruberin = monoanhydrobacterioruberin + H2O
   enzyme: bisanhydrobacterioruberin hydratase (EC 4.2.1.161); no enzyme assigned
   note: natural substrates
   ids: MetaCyc RXN-16709; BRENDA BR51280
11. dihydroisopentenyldehydrorhodopin + acceptor = isopentenyldehydrorhodopin + reduced acceptor
   enzyme: 1-hydroxy-2-isopentenylcarotenoid 3,4-desaturase (EC 1.3.99.37)
   note: natural substrates, generic
   ids: MetaCyc RXN-16703; BRENDA BR51282
12. dihydrobisanhydrobacterioruberin + acceptor = bisanhydrobacterioruberin + reduced acceptor
   enzyme: 1-hydroxy-2-isopentenylcarotenoid 3,4-desaturase (EC 1.3.99.37)
   note: natural substrates, generic
   ids: MetaCyc RXN-16704; BRENDA BR51283
13. dimethylallyl diphosphate + all-trans-lycopene + H2O = dihydroisopentenyldehydrorhodopin + diphosphate
   enzyme: lycopene elongase/hydratase (dihydrobisanhydrobacterioruberin-forming) (EC 2.5.1.150)
   note: CPD-18006 = CPD-18007; natural substrates
   ids: MetaCyc RXN-19167; BRENDA BR52589
14. dimethylallyl diphosphate + isopentenyldehydrorhodopin + H2O = dihydrobisanhydrobacterioruberin + diphosphate
   enzyme: lycopene elongase/hydratase (dihydrobisanhydrobacterioruberin-forming) (EC 2.5.1.150)
   note: CPD-18006 = CPD-18007; natural substrates
   ids: MetaCyc RXN-19166; BRENDA BR52590
15. lycopene = delta-carotene
   enzyme: lycopene epsilon-cyclase (EC 5.5.1.18) [Arabidopsis thaliana LUT2]
   note: lycopene epsilon cyclase; The enzyme catalyzes the following two reactions:  |FRAME: RXN1F-147|  |FRAME:RXN-8028|  In most organisms only δ-carotene is formed.; natural substrates
   ids: KEGG R06963; MetaCyc RXN1F-147; BRENDA BS415670
16. lycopene = gamma-carotene
   enzyme: lycopene beta-cyclase (EC 5.5.1.19) [Arabidopsis thaliana LCY1]
   note: lycopene cyclase (see R03824); This enzyme catalyzes two reactions:  |FRAME: RXN1F-150|  |FRAME: RXN1F-151|  Requires NAD(P)H. Also acts on neurosporene to give β-zeacarotene. The hydrogen introduced at C-2 is from water not NAD(P)H.; natural substrates
   ids: KEGG R05341; MetaCyc RXN1F-150; BRENDA BS417227
17. 9,9'-dicis-zeta-carotene + a quinone = 7,9,9'-tricis-neurosporene + a quinol
   enzyme: 9,9'-dicis-zeta-carotene desaturase (EC 1.3.5.6) [Arabidopsis thaliana ZDS1]
   note: natural substrates
   ids: BRENDA BR49638
18. 7,9,9'-tricis-neurosporene + a quinone = 7,9,7',9'-tetracis-lycopene + a quinol
   enzyme: 9,9'-dicis-zeta-carotene desaturase (EC 1.3.5.6) [Arabidopsis thaliana ZDS1]
   note: natural substrates
   ids: BRENDA BR49639
19. zeinoxanthin + [reduced NADPH-hemoprotein reductase] + O2 = lutein + [oxidized NADPH-hemoprotein reductase] + H2O
   enzyme: carotenoid epsilon hydroxylase (EC 1.14.14.158) [Arabidopsis thaliana CYP97C1]
   note: natural substrates, generic, protein
   ids: KEGG R07531; BRENDA BR52468
20. 9,15,9'-tricis-zeta-carotene = 9,9'-dicis-zeta-carotene
   enzyme: zeta-carotene isomerase (EC 5.2.1.12) [Arabidopsis thaliana Z-ISO]
   note: This reaction can occur spontaneously in the light. In the dark it has to be catalyzed enzymatically.; natural substrates
   ids: MetaCyc RXN-11354; BRENDA BR49728
21. monoanhydrobacterioruberin = bisanhydrobacterioruberin + H2O
   enzyme: no enzyme assigned; bisanhydrobacterioruberin hydratase (EC 4.2.1.161)
   note: natural substrates
   ids: MetaCyc RXN-16710; BRENDA BR51281
22. delta-carotene = alpha-carotene
   enzyme: lycopene beta-cyclase (EC 5.5.1.19) [Arabidopsis thaliana LCY1]
   note: lycopene beta cyclase; natural substrates
   ids: KEGG R06962; MetaCyc RXN1F-148; BRENDA BS427424
23. gamma-carotene = beta-carotene
   enzyme: lycopene beta-cyclase (EC 5.5.1.19) [Arabidopsis thaliana LCY1]
   note: lycopene cyclase (see R05341); This enzyme catalyzes two reactions:  |FRAME: RXN1F-150|  |FRAME: RXN1F-151|  Requires NAD(P)H. Also acts on neurosporene to give β-zeacarotene. The hydrogen introduced at C-2 is from water not NAD(P)H.; natural substrates
   ids: KEGG R03824; MetaCyc RXN1F-151; BRENDA BS427448
24. 7,9,7',9'-tetracis-lycopene = all-trans-lycopene
   enzyme: prolycopene isomerase (EC 5.2.1.13) [Arabidopsis thaliana CRTISO]
   note: carotenoid isomerase(crtH,crtISO); natural substrates
   ids: KEGG R07512; MetaCyc RXN-8042; BRENDA BR49729,BS428889
Gene names in square brackets are Swiss-Prot proteins with that EC number.